Organism: Mus musculus

Ligands in cell-cell communication lists:
- Apob (Apolipoprotein B-100): listed by CellChatDB v2, CellTalkDB, OmniPath ligrecextra; ApoB signalling; cell-cell contact; PMID 12177162

Receptor: Apobr
Protein name: Apolipoprotein B receptor